Possible Homo sapiens genes, matched automatically to the figure's text: BCR, CD19, IRS1, RAC1, PTEN, BAD, MDM2, NEB, RBL2, CYC1

Caption: PI3K-Akt signaling pathway. The pink boxes indicate the interactive targets.
Paper: Investigation of the mechanism of the anti-cancer effects of Astragalus propinquus Schischkin and Pinellia pedatisecta Schott (A&P) on melanoma via network pharmacology and experimental verification. Fang Wang, et al. Front Pharmacol. 2022;13:895738. PMC9411814, F6
Pathway figure: Investigation of the mechanism of the anti-cancer effects of Astragalus propinquus Schischkin and Pinellia pedatisecta Schott (A&P) on melanoma via network pharmacology and experimental verification
